mechanisms of transcriptional repression by dna methylation

Organism: Homo sapiens
Source: BioCarta (as imported by the Pathway Interaction Database) mbdpathway

Outcomes:
- histone deacetylation: positive regulators: MeCP1
- histone deacetylation: positive regulators: Sin3/HDAC
- negative regulation of transcription: positive regulators: MBD1

Members (15): CHD3, CHD4, HDAC1, HDAC2, MBD1, MBD2, MBD3, MECP2, MTA2, RBBP4, RBBP7, SAP18, SAP30, SIN3A, SIN3B